A glycan

## Properties
Mass: 3061.8
Composition: (Gal)7 (GlcNAc)7 (Man)3

The glycan described above: (Gal)7 (GlcNAc)7 (Man)3
KEGG glycan G11324

## Cross-references
GlyTouCan: G02968UU
JCGGDB: JCGG-STR015498

## References
Takahashi N et al. N-glycan structures from the major glycoproteins of pigeon egg white: predominance of terminal Galalpha(1)Gal. J Biol Chem 276:23230-9 (2001) PMID:11285264
